Level of organisation: Cellular
Cell type: neuron
Component: process membrane hyperpolarization (GO:0060081), action increased
Upstream events: Increased, Chloride conductance; Opening of G protein gated inward rectifying K channels
Downstream events: N/A, Ataxia, paralysis, or hyperactivity; Analgesia; Anti-depressant Activity

Name: hyperpolarisation, neuron
Key event 763, AOP-Wiki

Part of:
- Glutamate-gated chloride channel activation leading to acute mortality (AOP 113, as key event)
- Mu Opioid Receptor Agonism leading to Analgesia via K Channel Opening (AOP 233, as key event)
- Serotonin 1A Receptor Agonism leading to Anti-depressant Activity via K Channel Opening (AOP 235, as key event)